Pathway figure: Reduced A2AAR/NO signaling pathway may involve HIF nitration
Paper: Impaired adenosine-mediated angiogenesis in preeclampsia: potential implications for fetal programming. Carlos Escudero, et al. Front Pharmacol. 2014;5:134. PMC4046493, F3
Automatic matches of the figure's words to Homo sapiens gene names (unchecked): HIF1A, VEGFC, PGF, VEGFD, VEGFB, VEGFA

Caption: Reduced A2AAR/NO signaling pathway may involve HIF nitration. It has been hypothesized that nitration of hypoxia inducible factor (HIF) may control the expression of several genes, including vascular endothelial growth factor (VEGF). Since adenosine requires HIF for the induction of VEGF-promoter activity and because this receptor triggers an intracellular signaling involving protein nitration in normal and preeclamptic endothelial cells, it is unknown (?) whether HIF-nitration after A2AAR stimulation might control HIF-binding to a specific site (including –975 to –968; and –962 to –956) in the VEGF promoter.
